A KEGG ortholog group

Diseases
* Early infantile epileptic encephalopathy (H00606)

Functional classification
* KEGG Orthology (KO) > Brite Hierarchies > Protein families: metabolism > Protein phosphatases and associated proteins
* Protein phosphatases and associated proteins > Protein serine/threonine phosphatases > Phosphoprotein phosphatases (PPPs) > Protein phosphatase-1 > PP1-interacting proteins (PIPs)

This ortholog is phosphatase and actin regulator.
KEGG ortholog K17594
Symbol: PHACTR

Genes in model organisms
* Homo sapiens (human): PHACTR3, PHACTR1, PHACTR4, PHACTR2
* Mus musculus (house mouse): Phactr4, Phactr2, Phactr1, Phactr3
* Drosophila melanogaster (fruit fly): CG32264
* Caenorhabditis elegans (nematode): phac-1
* Rattus norvegicus (rat): Phactr1, Phactr2, Phactr3, Phactr4
* Danio rerio (zebrafish): phactr1, LOC137487611, phactr4b, phactr3b, phactr3a, phactr4a, phactr2

References
* Sagara J et al. Scapinin, a putative protein phosphatase-1 regulatory subunit associated with the nuclear nonchromatin structure. J Biol Chem 278:45611-9 (2003) doi:10.1074/jbc.M305227200
* Allen PB et al. Phactrs 1-4: A family of protein phosphatase 1 and actin regulatory proteins. Proc Natl Acad Sci U S A 101:7187-92 (2004) doi:10.1073/pnas.0401673101
* Kim TH et al. Phactr4 regulates neural tube and optic fissure closure by controlling PP1-, Rb-, and E2F1-regulated cell-cycle progression. Dev Cell 13:87-102 (2007) doi:10.1016/j.devcel.2007.04.018
